Curated chemical-gene interactions, Comparative Toxicogenomics Database
Organism: Mus musculus

The compound results in decreased expression of protein:
- Nos2 (PMID 18501976)
- Parp1 (PMID 19998477)

The compound results in increased expression of mRNA:
- Chrm1 (PMID 18501976)

The compound results in increased expression of protein:
- Chrm1 (PMID 18501976)

The compound results in decreased expression of mRNA:
- Nos2 (PMID 18501976)

The compound results in decreased activity of protein:
- Parp1 (PMID 11593040)

Interactions in context:
- the compound analog inhibits the reaction [[CSF1 protein co-treated with TNFSF11 protein] results in increased expression of ACP5 mRNA] (PMID 29935282)
- the compound analog inhibits the reaction [[CSF1 protein co-treated with TNFSF11 protein] results in increased expression of and affects the localization of NFATC1 protein] (PMID 29935282)
- the compound analog inhibits the reaction [[CSF1 protein co-treated with TNFSF11 protein] results in increased expression of CTSK mRNA] (PMID 29935282)
- the compound analog inhibits the reaction [[CSF1 protein co-treated with TNFSF11 protein] results in increased expression of DCSTAMP mRNA] (PMID 29935282)
- the compound analog inhibits the reaction [[CSF1 protein co-treated with TNFSF11 protein] results in increased expression of MAPK1 protein modified form] (PMID 29935282)
- the compound analog inhibits the reaction [[CSF1 protein co-treated with TNFSF11 protein] results in increased expression of MAPK3 protein modified form] (PMID 29935282)
- the compound analog inhibits the reaction [[CSF1 protein co-treated with TNFSF11 protein] results in increased expression of MMP9 mRNA] (PMID 29935282)
- the compound analog inhibits the reaction [[CSF1 protein co-treated with TNFSF11 protein] results in increased expression of NFATC1 mRNA] (PMID 29935282)
- the compound analog inhibits the reaction [[CSF1 protein co-treated with TNFSF11 protein] results in increased expression of NFKBIA protein modified form] (PMID 29935282)
- the compound analog inhibits the reaction [[CSF1 protein co-treated with TNFSF11 protein] results in increased expression of RELA protein modified form] (PMID 29935282)
- the compound analog promotes the reaction [gamma-Aminobutyric Acid results in increased activity of [GABRA4 protein binds to GABRB2 protein binds to GABRD protein]] (PMID 18762200)
- the compound promotes the reaction [[INS1 protein co-treated with Dexamethasone co-treated with 1-Methyl-3-isobutylxanthine] results in increased activity of GPD1 protein] (PMID 2523799)
- [INS1 protein co-treated with the compound] results in increased activity of GPD1 protein (PMID 2523799)
- Tetradecanoylphorbol Acetate inhibits the reaction [[INS1 protein co-treated with the compound] results in increased activity of GPD1 protein] (PMID 2523799)
- the compound inhibits the reaction [PARG affects the susceptibility to Methylnitronitrosoguanidine] (PMID 15591342)
- the compound inhibits the reaction [PARG affects the susceptibility to Vitamin K 3] (PMID 15591342)
- the compound inhibits the reaction [[Hydrogen Peroxide results in increased activity of PARP1 protein] which results in decreased abundance of NAD] (PMID 11593040)
- the compound inhibits the reaction [[Methylnitronitrosoguanidine results in increased activity of PARP1 protein] which results in decreased abundance of NAD] (PMID 11593040)
- [the compound results in decreased activity of PARP1 protein] which results in decreased susceptibility to Hydrogen Peroxide (PMID 11593040)
- [the compound results in decreased activity of PARP1 protein] which results in decreased susceptibility to Methylnitronitrosoguanidine (PMID 11593040)

Effects on cell and tissue processes:
- the compound promotes the reaction [Dexamethasone results in increased cell death], in Cell Line, Tumor (PMID 2429833)
- the compound analog inhibits the reaction [[CSF1 protein co-treated with TNFSF11 protein] results in increased cortical actin cytoskeleton organization], in Osteoclasts (PMID 29935282)
- the compound analog inhibits the reaction [[CSF1 protein co-treated with TNFSF11 protein] results in increased multinuclear osteoclast differentiation], in Osteoclasts (PMID 29935282)
- the compound analog inhibits the reaction [[CSF1 protein co-treated with TNFSF11 protein] results in increased positive regulation of bone resorption], in Osteoclasts (PMID 29935282)
- the compound analog results in increased positive regulation of cell population proliferation, in Osteoclasts (PMID 29935282)
- the compound analog inhibits the reaction [[CSF1 protein co-treated with TNFSF11 protein] results in increased positive regulation of protein import into nucleus], in Osteoclasts (PMID 29935282)
- the compound analog inhibits the reaction [[[CSF1 protein co-treated with TNFSF11 protein] results in increased positive regulation of protein import into nucleus] which affects the localization of NFATC1 protein], in Osteoclasts (PMID 29935282)

Compound: benzamide (MeSH C037689)
